# Opipramol hydrochloride (JAN/USAN)
KEGG drug D01477
Also called: Insidon (TN)

[Properties]
* Formula: C23H29N3O. 2HCl
* Exact mass: 435.1844
* Mol weight: 436.41

[Efficacy]
* Antidepressant, Antipsychotic

[Targets]
* DRD2
* HTR2
* HRH1
* SIGMAR1

[Pathways of the targets]
* Neuroactive ligand-receptor interaction (hsa04080)
* Serotonergic synapse (hsa04726)
* Dopaminergic synapse (hsa04728)

[Class]
* Neuropsychiatric agent
* DG01730  Non-selective monoamine reuptake inhibitor
* DG01728  Tricyclic antidepressant
* DG01560  Sigma receptor agonist
* DG01478  Dopamine antagonist
* DG01474  Dopamine D2-receptor antagonist
* Anti-allergic agent
* DG01557  Histamine receptor antagonist
* DG01482  Histamine receptor H1 antagonist

[Classification]
* Anatomical Therapeutic Chemical (ATC) classification > N NERVOUS SYSTEM > N06 PSYCHOANALEPTICS > N06A ANTIDEPRESSANTS > N06AA Non-selective monoamine reuptake inhibitors > N06AA05 Opipramol
* Drug groups > Neuropsychiatric agent > DG01730  Non-selective monoamine reuptake inhibitor > DG00930  Opipramol
* Drug groups > Neuropsychiatric agent > DG01728  Tricyclic antidepressant > DG00930  Opipramol
* Drug groups > Neuropsychiatric agent > DG01560  Sigma receptor agonist > DG00930  Opipramol
* Drug groups > Neuropsychiatric agent > DG01478  Dopamine antagonist > DG01474  Dopamine D2-receptor antagonist > DG00930  Opipramol
* Drug groups > Anti-allergic agent > DG01557  Histamine receptor antagonist > DG01482  Histamine receptor H1 antagonist > DG00930  Opipramol
* Target-based classification of drugs > G Protein-coupled receptors > Rhodopsin family > Dopamine > DRD2
* Target-based classification of drugs > G Protein-coupled receptors > Rhodopsin family > Histamine > HRH1
* Target-based classification of drugs > G Protein-coupled receptors > Rhodopsin family > Serotonin > HTR2
* Target-based classification of drugs > Transporters > Other transporters > Auxiliary transport proteins (TC:8.A) > SIGMAR1

[Comment]
* ATC code: N06AA05
* Chemical structure group: DG00930

[Cross-references]
* CAS: 909-39-7
* PubChem: 7848540
* ChEBI: 31936
* LigandBox: D01477
* J-GLOBAL: J352.908H
